Organism: Homo sapiens
Source: GO Intercell, mainclass

Members (15467):
JARID2, JAZF1, JCAD, JDP2, JKAMP, JMJD1C, JMJD4, JMJD6, JMJD7, JMJD8, JMY, JOSD1, JOSD2, JPH1, JPH2, JPH3, JPH4, JPT1, JPT2, JRK, JRKL, JSRP1, JTB, JUN, JUNB, JUND, JUP, KALRN, KANK1, KANK2, KANK3, KANK4, KANSL1, KANSL2, KANSL3, KARS1, KASH5, KAT14, KAT2A, KAT2B, KAT5, KAT6A, KAT6B, KAT7, KAT8, KATNA1, KATNAL1, KATNAL2, KATNB1, KATNBL1
KATNIP, KAZN, KBTBD12, KBTBD13, KBTBD2, KBTBD3, KBTBD6, KBTBD7, KBTBD8, KCMF1, KCNA1, KCNA2, KCNA3, KCNA5, KCNA6, KCNAB1, KCNAB2, KCNAB3, KCNB1, KCNC2, KCNC3, KCNE1, KCNE2, KCNE3, KCNG3, KCNG4, KCNH1, KCNH2, KCNIP1, KCNIP2, KCNIP3, KCNIP4, KCNJ11, KCNJ18, KCNJ4, KCNJ6, KCNJ8, KCNK1, KCNK12, KCNK13, KCNK16, KCNK2, KCNK6, KCNK9, KCNN1, KCNN2, KCNN3, KCNN4, KCNQ1, KCNQ3
KCNQ5, KCNRG, KCNS1, KCNS2, KCNS3, KCTD1, KCTD10, KCTD11, KCTD13, KCTD15, KCTD17, KCTD19, KCTD2, KCTD20, KCTD5, KCTD6, KCTD7, KCTD9, KDELR1, KDELR2, KDELR3, KDF1, KDM1A, KDM1B, KDM2A, KDM2B, KDM3A, KDM3B, KDM4A, KDM4B, KDM4C, KDM4D, KDM4E, KDM4F, KDM5A, KDM5B, KDM5C, KDM5D, KDM6A, KDM6B, KDM7A, KDM8, KDR, KDSR, KEAP1, KEL, KERA, KGD4, KHDC1, KHDC1L
KHDC3L, KHDC4, KHDRBS1, KHDRBS2, KHDRBS3, KHK, KHNYN, KHSRP, KIAA0319, KIAA0319L, KIAA0513, KIAA0586, KIAA0753, KIAA1191, KIAA1210, KIAA1217, KIAA1614, KIAA1671, KIAA1755, KICS2, KIDINS220, KIF11, KIF12, KIF13A, KIF13B, KIF14, KIF15, KIF16B, KIF17, KIF18A, KIF18B, KIF19, KIF1A, KIF1B, KIF1C, KIF20A, KIF20B, KIF21A, KIF21B, KIF22, KIF23, KIF24, KIF25, KIF26A, KIF26B, KIF27, KIF28P, KIF2A, KIF2B, KIF2C
KIF3A, KIF3B, KIF3C, KIF4A, KIF4B, KIF5A, KIF5B, KIF5C, KIF6, KIF7, KIF9, KIFAP3, KIFBP, KIFC1, KIFC2, KIFC3, KIN, KIR2DL4, KIRREL1, KIRREL3, KIT, KITLG, KIZ, KL, KLB, KLC1, KLC2, KLC3, KLC4, KLF1, KLF10, KLF11, KLF12, KLF13, KLF14, KLF15, KLF16, KLF17, KLF18, KLF2, KLF3, KLF4, KLF5, KLF6, KLF7, KLF8, KLF9, KLHDC1, KLHDC10, KLHDC2
KLHDC3, KLHDC8B, KLHL1, KLHL10, KLHL11, KLHL12, KLHL13, KLHL14, KLHL15, KLHL17, KLHL18, KLHL2, KLHL20, KLHL21, KLHL22, KLHL23, KLHL24, KLHL25, KLHL28, KLHL29, KLHL3, KLHL30, KLHL31, KLHL35, KLHL38, KLHL4, KLHL40, KLHL41, KLHL42, KLHL5, KLHL6, KLHL7, KLHL8, KLHL9, KLK1, KLK10, KLK11, KLK12, KLK13, KLK14, KLK15, KLK2, KLK3, KLK4, KLK5, KLK6, KLK7, KLK8, KLK9, KLKP1
KLLN, KMO, KMT2A, KMT2B, KMT2C, KMT2D, KMT2E, KMT5A, KMT5B, KMT5C, KNCN, KNDC1, KNG1, KNL1, KNOP1, KNSTRN, KNTC1, KPNA1, KPNA2, KPNA3, KPNA4, KPNA5, KPNA6, KPNA7, KPNB1, KPRP, KPTN, KRAS, KREMEN2, KRI1, KRIT1, KRR1, KRT1, KRT10, KRT12, KRT13, KRT14, KRT15, KRT16, KRT17, KRT18, KRT19, KRT2, KRT20, KRT222, KRT23, KRT24, KRT25, KRT26, KRT27
KRT28, KRT3, KRT31, KRT32, KRT33A, KRT33B, KRT34, KRT35, KRT36, KRT37, KRT38, KRT39, KRT4, KRT40, KRT5, KRT6A, KRT6B, KRT6C, KRT7, KRT71, KRT72, KRT73, KRT74, KRT75, KRT76, KRT77, KRT78, KRT79, KRT8, KRT80, KRT81, KRT82, KRT83, KRT84, KRT85, KRT86, KRT87P, KRT9, KRTAP1-1, KRTAP1-3, KRTAP1-4, KRTAP1-5, KRTAP10-1, KRTAP10-10, KRTAP10-11, KRTAP10-12, KRTAP10-2, KRTAP10-3, KRTAP10-4, KRTAP10-5
KRTAP10-6, KRTAP10-7, KRTAP10-8, KRTAP10-9, KRTAP11-1, KRTAP12-1, KRTAP12-2, KRTAP12-3, KRTAP12-4, KRTAP13-1, KRTAP13-2, KRTAP13-3, KRTAP13-4, KRTAP15-1, KRTAP16-1, KRTAP17-1, KRTAP19-1, KRTAP19-2, KRTAP19-3, KRTAP19-4, KRTAP19-5, KRTAP19-6, KRTAP19-7, KRTAP19-8, KRTAP2-1, KRTAP2-2, KRTAP2-3, KRTAP2-4, KRTAP20-1, KRTAP20-2, KRTAP20-3, KRTAP20-4, KRTAP21-1, KRTAP21-2, KRTAP21-3, KRTAP22-1, KRTAP22-2, KRTAP23-1, KRTAP24-1, KRTAP25-1, KRTAP26-1, KRTAP27-1, KRTAP29-1, KRTAP3-1, KRTAP3-2, KRTAP3-3, KRTAP4-1, KRTAP4-11, KRTAP4-12, KRTAP4-16
KRTAP4-2, KRTAP4-3, KRTAP4-4, KRTAP4-5, KRTAP4-6, KRTAP4-7, KRTAP4-8, KRTAP4-9, KRTAP5-1, KRTAP5-10, KRTAP5-11, KRTAP5-2, KRTAP5-3, KRTAP5-4, KRTAP5-5, KRTAP5-6, KRTAP5-7, KRTAP5-8, KRTAP5-9, KRTAP6-1, KRTAP6-2, KRTAP6-3, KRTAP7-1, KRTAP8-1, KRTAP9-1, KRTAP9-2, KRTAP9-3, KRTAP9-4, KRTAP9-6, KRTAP9-7, KRTAP9-8, KRTAP9-9, KRTCAP2, KRTDAP, KSR1, KSR2, KTN1, KXD1, KY, KYAT1, KYAT3, KYNU, L1RE1, L2HGDH, L3MBTL1, L3MBTL2, L3MBTL3, L3MBTL4, LACC1, LACRT
LACTB, LACTB2, LAD1, LAGE3, LAIR1, LALBA, LAMA3, LAMA5, LAMB1, LAMB2, LAMC1, LAMC2, LAMP1, LAMP2, LAMP3, LAMP5, LAMTOR1, LAMTOR2, LAMTOR3, LAMTOR4, LAMTOR5, LANCL1, LANCL2, LAP3, LAPTM4A, LAPTM4B, LAPTM5, LARGE1, LARGE2, LARP1, LARP1B, LARP4, LARP4B, LARP6, LARP7, LARS1, LARS2, LAS1L, LASP1, LAT, LAT2, LATS1, LATS2, LAX1, LBH, LBHD1, LBR, LBX1, LBX2, LCA5
LCA5L, LCE1A, LCE1D, LCE3D, LCK, LCLAT1, LCMT1, LCMT2, LCN2, LCOR, LCORL, LCP1, LCP2, LCTL, LDAF1, LDAH, LDB1, LDB2, LDB3, LDHA, LDHAL6A, LDHAL6B, LDHB, LDHC, LDHD, LDLR, LDLRAD4, LDLRAP1, LDOC1, LECT2, LEF1, LEFTY2, LEMD2, LEMD3, LENG1, LENG8, LEO1, LEP, LEPROT, LEPROTL1, LETM1, LETM2, LETMD1, LEUTX, LFNG, LGALS1, LGALS12, LGALS13, LGALS14, LGALS3
LGALS3BP, LGALS4, LGALS7B, LGALS8, LGALS9, LGALS9B, LGALS9C, LGI1, LGI3, LGMN, LGR5, LGR6, LGSN, LHB, LHCGR, LHFPL2, LHPP, LHX1, LHX2, LHX3, LHX4, LHX5, LHX6, LHX8, LHX9, LIAS, LIAT1, LIF, LIG1, LIG3, LIG4, LILRA3, LILRA4, LILRA5, LILRB1, LILRB2, LILRB3, LILRB4, LIMA1, LIMCH1, LIMD1, LIMD2, LIME1, LIMK1, LIMK2, LIMS1, LIMS2, LIMS3, LIN28A, LIN28B
LIN37, LIN52, LIN54, LIN7C, LIN9, LINC-PINT, LINC01547, LINC02914, LIPA, LIPC, LIPE, LIPF, LIPG, LIPT1, LIPT2, LITAF, LITAFD, LIX1, LIX1L, LLGL1, LLGL2, LLPH, LMAN1, LMAN1L, LMAN2, LMAN2L, LMBR1L, LMBRD1, LMCD1, LMF1, LMF2, LMLN, LMNA, LMNB1, LMNB2, LMNTD1, LMNTD2, LMO1, LMO2, LMO3, LMO4, LMO7, LMOD1, LMOD2, LMOD3, LMTK2, LMTK3, LMX1A, LMX1B, LNPEP
LNPK, LNX1, LONP1, LONP2, LONRF1, LONRF2, LONRF3, LORICRIN, LOX, LOXL1, LOXL2, LOXL3, LPAR1, LPAR2, LPAR3, LPAR4, LPCAT1, LPCAT2, LPCAT3, LPCAT4, LPGAT1, LPIN1, LPIN2, LPIN3, LPO, LPP, LPXN, LRAT, LRATD1, LRATD2, LRBA, LRCH1, LRCH3, LRCH4, LRG1, LRGUK, LRIF1, LRIG2, LRIG3, LRIT1, LRIT3, LRP1, LRP2, LRP2BP, LRP4, LRP5, LRP6, LRP8, LRPAP1, LRPPRC
LRR1, LRRC1, LRRC10, LRRC14, LRRC18, LRRC19, LRRC2, LRRC23, LRRC25, LRRC26, LRRC28, LRRC30, LRRC32, LRRC34, LRRC39, LRRC40, LRRC41, LRRC45, LRRC49, LRRC51, LRRC58, LRRC59, LRRC61, LRRC63, LRRC69, LRRC7, LRRC75A, LRRC8A, LRRC8B, LRRC8C, LRRC8D, LRRC8E, LRRC9, LRRCC1, LRRD1, LRRFIP1, LRRIQ1, LRRIQ4, LRRK1, LRRK2, LRRTM1, LRSAM1, LRWD1, LSAMP, LSG1, LSM1, LSM10, LSM11, LSM12, LSM14A
LSM14B, LSM2, LSM3, LSM4, LSM5, LSM6, LSM7, LSM8, LSP1, LSS, LST1, LTA, LTA4H, LTB, LTB4R2, LTBP1, LTBR, LTC4S, LTF, LTK, LTN1, LTO1, LTV1, LUC7L, LUC7L2, LUC7L3, LUM, LURAP1, LURAP1L, LUZP1, LUZP4, LXN, LY6G6F, LY6K, LY96, LYAR, LYL1, LYN, LYNX1, LYPD4, LYPD6, LYPLA1, LYPLA2, LYPLAL1, LYRM1, LYRM2, LYRM4, LYRM7, LYRM9, LYSET
LYSMD1, LYSMD3, LYST, LYZ, LYZL4, LYZL6, LZTFL1, LZTR1, LZTS1, LZTS2, LZTS3, M1AP, M6PR, MAB21L1, MAB21L2, MACC1, MACF1, MACIR, MACO1, MACROD1, MACROD2, MACROH2A1, MACROH2A2, MAD1L1, MAD2L1, MAD2L1BP, MAD2L2, MADD, MAEA, MAEL, MAF, MAF1, MAFA, MAFB, MAFF, MAFG, MAFIP, MAFK, MAGEA1, MAGEA10, MAGEA11, MAGEA12, MAGEA13P, MAGEA2B, MAGEA3, MAGEA4, MAGEA6, MAGEA8, MAGEA9B, MAGEB1
MAGEB10, MAGEB16, MAGEB17, MAGEB18, MAGEB2, MAGEB3, MAGEB4, MAGEB5, MAGEB6, MAGEB6B, MAGEC1, MAGEC2, MAGEC3, MAGED1, MAGED2, MAGED4, MAGEE1, MAGEE2, MAGEF1, MAGEH1, MAGEL2, MAGI1, MAGI2, MAGI3, MAGOH, MAGOHB, MAGT1, MAIP1, MAJIN, MAK, MAK16, MAL, MAL2, MALL, MALRD1, MALSU1, MALT1, MAMDC2, MAML1, MAML2, MAML3, MAMLD1, MAMSTR, MAN1A1, MAN1A2, MAN1B1, MAN1C1, MAN2A1, MAN2A2, MAN2B1
MAN2B2, MAN2C1, MANBA, MANEA, MANEAL, MANF, MANSC1, MAOA, MAOB, MAP10, MAP1A, MAP1B, MAP1LC3A, MAP1LC3B, MAP1LC3B2, MAP1LC3C, MAP1S, MAP2, MAP2K1, MAP2K2, MAP2K3, MAP2K4, MAP2K5, MAP2K6, MAP2K7, MAP3K1, MAP3K10, MAP3K11, MAP3K12, MAP3K13, MAP3K14, MAP3K15, MAP3K19, MAP3K2, MAP3K20, MAP3K21, MAP3K3, MAP3K4, MAP3K5, MAP3K6, MAP3K7, MAP3K7CL, MAP3K8, MAP3K9, MAP4, MAP4K1, MAP4K2, MAP4K3, MAP4K4, MAP4K5
MAP6, MAP6D1, MAP7, MAP7D1, MAP7D2, MAP7D3, MAP9, MAPDA, MAPK1, MAPK10, MAPK11, MAPK12, MAPK13, MAPK14, MAPK15, MAPK3, MAPK4, MAPK6, MAPK7, MAPK8, MAPK8IP1, MAPK8IP2, MAPK8IP3, MAPK9, MAPKAP1, MAPKAPK2, MAPKAPK3, MAPKAPK5, MAPKBP1, MAPRE1, MAPRE2, MAPRE3, MAPT, MARCHF1, MARCHF11, MARCHF2, MARCHF3, MARCHF4, MARCHF5, MARCHF6, MARCHF6-DT, MARCHF7, MARCHF8, MARCHF9, MARCKS, MARCKSL1, MARCO, MARCOL, MARF1, MARK1
MARK2, MARK3, MARK4, MARS1, MARS2, MARVELD1, MARVELD2, MARVELD3, MAS1, MAS1L, MASP1, MAST1, MAST2, MAST3, MAST4, MASTL, MAT1A, MAT2A, MAT2B, MATCAP1, MATK, MATN3, MATR3, MAU2, MAVS, MAX, MAZ, MB, MBD1, MBD2, MBD3, MBD3L1, MBD3L2, MBD3L2B, MBD3L3, MBD3L4, MBD3L5, MBD4, MBD5, MBD6, MBIP, MBL2, MBLAC1, MBLAC2, MBNL1, MBNL2, MBNL3, MBOAT1, MBOAT2, MBOAT4
MBOAT7, MBP, MBTD1, MBTPS1, MBTPS2, MC1R, MC2R, MC3R, MC4R, MC5R, MCAT, MCC, MCCC1, MCCC2, MCCD1, MCEE, MCEMP1, MCF2, MCF2L, MCF2L2, MCFD2, MCIDAS, MCL1, MCM10, MCM2, MCM3, MCM3AP, MCM4, MCM5, MCM6, MCM7, MCM8, MCM9, MCMBP, MCMDC2, MCOLN1, MCOLN2, MCOLN3, MCPH1, MCRIP1, MCRIP2, MCRS1, MCTP1, MCTP2, MCTS1, MCTS2, MCU, MCUB, MCUR1, MDC1
MDFI, MDFIC, MDFIC2, MDGA1, MDH1, MDH2, MDK, MDM1, MDM2, MDM4, MDN1, ME1, ME2, ME3, MEA1, MEAF6, MEAK7, MECOM, MECP2, MECR, MED1, MED10, MED11, MED12, MED12L, MED13, MED13L, MED14, MED15, MED16, MED17, MED18, MED19, MED20, MED21, MED22, MED23, MED24, MED25, MED26, MED27, MED28, MED29, MED30, MED31, MED4, MED6, MED7, MED8, MED9
MEDAG, MEF2A, MEF2B, MEF2C, MEF2D, MEFV, MEGF8, MEI4, MEIG1, MEIKIN, MEIOB, MEIOC, MEIOSIN, MEIS1, MEIS2, MEIS3, MEIS3P1, MEIS3P2, MELK, MELTF, MEMO1, MEN1, MEOX1, MEOX2, MEPCE, MEPE, MERTK, MESD, MESP1, MESP2, MEST, MET, METAP1, METAP1D, METAP2, METTL1, METTL13, METTL14, METTL15, METTL16, METTL17, METTL18, METTL21A, METTL21C, METTL22, METTL23, METTL2A, METTL2B, METTL3, METTL4
METTL5, METTL6, METTL8, METTL9, MEX3A, MEX3B, MEX3C, MEX3D, MFAP1, MFAP3L, MFF, MFGE8, MFHAS1, MFI, MFN1, MFN2, MFNG, MFSD1, MFSD10, MFSD12, MFSD2A, MFSD8, MGA, MGAM, MGARP, MGAT1, MGAT2, MGAT3, MGAT4A, MGAT4B, MGAT4C, MGAT4D, MGAT5, MGAT5B, MGLL, MGME1, MGMT, MGRN1, MGST1, MGST2, MGST3, MIA2, MIA3, MIB1, MIB2, MICA, MICAL1, MICAL2, MICAL3, MICALL1
MICALL2, MICOS10, MICOS13, MICU1, MICU2, MICU3, MID1, MID1IP1, MID2, MIDEAS, MIDN, MIEF1, MIEF2, MIEN1, MIER1, MIER2, MIER3, MIF, MIF4GD, MIGA1, MIGA2, MINAR1, MINAR2, MINDY1, MINDY2, MINDY3, MINK1, MINPP1, MIOS, MIOX, MIPEP, MIPOL1, MIR155HG, MIR9-1HG, MIS12, MIS18A, MIS18BP1, MISFA, MISP, MITD1, MITF, MIX23, MIXL1, MKI67, MKKS, MKLN1, MKNK1, MKNK2, MKRN1, MKRN2
MKRN3, MKS1, MKX, MLANA, MLC1, MLDHR, MLEC, MLF1, MLF2, MLH1, MLH3, MLIP, MLKL, MLLT1, MLLT10, MLLT11, MLLT3, MLLT6, MLNR, MLPH, MLST8, MLX, MLXIP, MLXIPL, MLYCD, MMAA, MMAB, MMACHC, MMADHC, MMD, MMD2, MME, MMGT1, MMP11, MMP12, MMP14, MMP16, MMP2, MMP23B, MMP24, MMP25, MMP27, MMP28, MMP3, MMP8, MMP9, MMRN1, MMS19, MMS22L, MMTAG2
MMUT, MN1, MNAT1, MND1, MNDA, MNS1, MNT, MNX1, MOAP1, MOB1A, MOB1B, MOB2, MOB3A, MOB3B, MOB3C, MOB4, MOBP, MOCOS, MOCS1, MOCS2, MOCS3, MOGAT1, MOGAT2, MOGAT3, MOGS, MOK, MON1A, MON1B, MON2, MORC1, MORC2, MORC3, MORC4, MORF4L1, MORF4L2, MORN2, MORN3, MORN4, MOS, MOSMO, MOSPD1, MOSPD2, MOSPD3, MOV10, MOV10L1, MOXD1, MOXD2P, MPC1, MPC1L, MPC2
MPDU1, MPDZ, MPEG1, MPG, MPHOSPH10, MPHOSPH6, MPHOSPH8, MPHOSPH9, MPI, MPIG6B, MPL, MPLKIP, MPND, MPO, MPP1, MPP2, MPP4, MPP7, MPPE1, MPRIP, MPST, MPV17, MPV17L, MPV17L2, MPZL2, MR1, MRAP, MRAP2, MRAS, MRC1, MRE11, MREG, MRFAP1, MRGBP, MRGPRF, MRI1, MRLN, MRM1, MRM2, MRM3, MRNIP, MRO, MROH1, MROH2A, MROH2B, MROH5, MROH6, MROH7, MRPL1, MRPL10
MRPL11, MRPL12, MRPL13, MRPL14, MRPL15, MRPL16, MRPL17, MRPL18, MRPL19, MRPL2, MRPL20, MRPL21, MRPL22, MRPL23, MRPL24, MRPL27, MRPL28, MRPL3, MRPL30, MRPL32, MRPL33, MRPL34, MRPL35, MRPL36, MRPL37, MRPL38, MRPL39, MRPL4, MRPL40, MRPL41, MRPL42, MRPL43, MRPL44, MRPL45, MRPL46, MRPL47, MRPL48, MRPL49, MRPL50, MRPL51, MRPL52, MRPL53, MRPL54, MRPL55, MRPL57, MRPL58, MRPL9, MRPS10, MRPS11, MRPS12
MRPS14, MRPS15, MRPS16, MRPS17, MRPS18A, MRPS18B, MRPS18C, MRPS2, MRPS21, MRPS22, MRPS23, MRPS24, MRPS25, MRPS26, MRPS27, MRPS28, MRPS30, MRPS31, MRPS33, MRPS34, MRPS35, MRPS5, MRPS6, MRPS7, MRPS9, MRRF, MRS2, MRTFA, MRTFB, MRTO4, MS4A1, MS4A3, MS4A4A, MS4A6A, MS4A6E, MS4A7, MSANTD1, MSANTD4, MSC, MSGN1, MSH2, MSH3, MSH4, MSH5, MSH6, MSI1, MSI2, MSL1, MSL2, MSL3
MSL3B, MSLN, MSMB, MSMO1, MSMP, MSN, MSR1, MSRA, MSRB1, MSRB2, MSRB3, MST1R, MSTN, MSTO1, MSX1, MSX2, MT-ATP6, MT-ATP8, MT-CO1, MT-CO2, MT-CO3, MT-CYB, MT-ND1, MT-ND2, MT-ND3, MT-ND4, MT-ND4L, MT-ND5, MT-ND6, MT-RNR1, MT-RNR2, MT1A, MT1B, MT1DP, MT1E, MT1F, MT1G, MT1H, MT1HL1, MT1L, MT1M, MT1X, MT2A, MT3, MT4, MTA1, MTA2, MTA3, MTAP, MTARC1
MTARC2, MTBP, MTCH1, MTCH2, MTCL1, MTCL2, MTCP1, MTDH, MTERF1, MTERF2, MTERF3, MTERF4, MTF1, MTF2, MTFMT, MTFP1, MTFR1, MTFR1L, MTFR2, MTG1, MTG2, MTHFD1, MTHFD1L, MTHFD2, MTHFD2L, MTHFR, MTHFS, MTHFSD, MTIF2, MTIF3, MTLN, MTM1, MTMR1, MTMR10, MTMR11, MTMR12, MTMR14, MTMR2, MTMR3, MTMR4, MTMR6, MTMR7, MTMR8, MTMR9, MTNAP1, MTNR1B, MTO1, MTOR, MTPAP, MTPN
MTR, MTRES1, MTREX, MTRF1, MTRF1L, MTRFR, MTRNR2L1, MTRNR2L10, MTRNR2L11, MTRNR2L12, MTRNR2L13, MTRNR2L2, MTRNR2L3, MTRNR2L4, MTRNR2L5, MTRNR2L6, MTRNR2L7, MTRNR2L8, MTRNR2L9, MTRR, MTSS1, MTSS2, MTTP, MTURN, MTUS1, MTUS2, MTX1, MTX2, MTX3, MUC1, MUC12, MUC13, MUC15, MUC16, MUC17, MUC19, MUC2, MUC20, MUC21, MUC3A, MUC3B, MUC4, MUC5AC, MUC5B, MUC6, MUC7, MUCL1, MUCL3, MUL1, MUS81
MUSTN1, MUTYH, MVB12A, MVB12B, MVD, MVK, MVP, MX1, MX2, MXD1, MXD3, MXD4, MXI1, MXRA7, MXRA8, MYADM, MYADML2, MYB, MYBBP1A, MYBL1, MYBL2, MYBPC1, MYBPC2, MYBPC3, MYBPH, MYBPHL, MYC, MYCBP, MYCBP2, MYCBPAP, MYCL, MYCLP1, MYCN, MYCNOS, MYCT1, MYD88, MYDGF, MYEF2, MYF5, MYF6, MYG1, MYH1, MYH10, MYH11, MYH13, MYH14, MYH15, MYH16, MYH2, MYH3
MYH4, MYH6, MYH7, MYH7B, MYH8, MYH9, MYL1, MYL10, MYL11, MYL12A, MYL12B, MYL2, MYL3, MYL4, MYL5, MYL6, MYL6B, MYL7, MYL9, MYLIP, MYLK, MYLK2, MYLK3, MYLK4, MYMK, MYMX, MYNN, MYO10, MYO15A, MYO15B, MYO16, MYO18A, MYO18B, MYO19, MYO1A, MYO1B, MYO1C, MYO1D, MYO1E, MYO1F, MYO1G, MYO1H, MYO3A, MYO3B, MYO5A, MYO5B, MYO5C, MYO6, MYO7A, MYO7B
MYO9A, MYO9B, MYOC, MYOCD, MYOD1, MYOF, MYOG, MYOM1, MYOM2, MYOM3, MYORG, MYOT, MYOZ1, MYOZ2, MYOZ3, MYPN, MYPOP, MYRF, MYRFL, MYRIP, MYSM1, MYT1, MYT1L, MYZAP, MZB1, MZF1, MZT1, MZT2A, MZT2B, Mgu, N4BP1, N4BP2, N4BP2L2, N4BP3, NAA10, NAA11, NAA15, NAA16, NAA20, NAA25, NAA30, NAA35, NAA38, NAA40, NAA50, NAA60, NAA80, NAAA, NAALADL2, NAB1
NAB2, NABP1, NABP2, NACA, NACA2, NACA4P, NACAD, NACC1, NACC2, NADK, NADK2, NADSYN1, NAE1, NAF1, NAGA, NAGK, NAGLU, NAGPA, NAGS, NAIF1, NAIP, NAMPT, NANOG, NANOGNB, NANOGP1, NANOGP8, NANOS1, NANOS2, NANOS3, NANP, NANS, NAP1L1, NAP1L2, NAP1L3, NAP1L4, NAP1L5, NAP1L6P, NAPA, NAPB, NAPEPLD, NAPG, NAPRT, NAPSA, NARF, NARS1, NARS2, NASP, NAT1, NAT10, NAT14
NAT2, NAT8, NAT8B, NAT8L, NAV1, NAV2, NAV3, NAXD, NAXE, NBAS, NBDY, NBEA, NBEAL1, NBEAL2, NBN, NBPF1, NBPF10, NBPF11, NBPF12, NBPF14, NBPF15, NBPF19, NBPF20, NBPF26, NBPF3, NBPF4, NBPF5P, NBPF6, NBPF7P, NBPF8, NBPF9, NBR1, NCALD, NCAM1, NCAM2, NCAN, NCAPD2, NCAPD3, NCAPG, NCAPG2, NCAPH, NCAPH2, NCBP1, NCBP2, NCBP2AS2, NCBP3, NCCRP1, NCDN, NCEH1, NCF1
NCF1B, NCF1C, NCF2, NCF4, NCK1, NCK2, NCKAP1, NCKAP1L, NCKAP5, NCKAP5L, NCKIPSD, NCL, NCLN, NCOA1, NCOA2, NCOA3, NCOA4, NCOA5, NCOA6, NCOA7, NCOR1, NCOR2, NCS1, NCSTN, NDC1, NDC80, NDE1, NDEL1, NDFIP1, NDFIP2, NDN, NDNF, NDOR1, NDP, NDRG1, NDRG2, NDRG3, NDRG4, NDST1, NDST2, NDST3, NDST4, NDUFA1, NDUFA10, NDUFA11, NDUFA12, NDUFA13, NDUFA2, NDUFA3, NDUFA4
NDUFA4L2, NDUFA5, NDUFA6, NDUFA7, NDUFA8, NDUFA9, NDUFAB1, NDUFAF1, NDUFAF2, NDUFAF3, NDUFAF4, NDUFAF5, NDUFAF6, NDUFAF7, NDUFAF8, NDUFB1, NDUFB10, NDUFB11, NDUFB2, NDUFB3, NDUFB4, NDUFB5, NDUFB6, NDUFB7, NDUFB8, NDUFB9, NDUFC1, NDUFC2, NDUFC2-KCTD14, NDUFS1, NDUFS2, NDUFS3, NDUFS4, NDUFS5, NDUFS6, NDUFS7, NDUFS8, NDUFV1, NDUFV2, NDUFV3, NEB, NEBL, NECAB1, NECAB2, NECAB3, NECAP1, NECAP2, NEDD1, NEDD4, NEDD4L
NEDD8, NEDD9, NEFH, NEFL, NEFM, NEGR1, NEIL1, NEIL2, NEIL3, NEK1, NEK10, NEK11, NEK2, NEK3, NEK4, NEK6, NEK7, NEK8, NEK9, NELFA, NELFB, NELFCD, NELFE, NELL1, NELL2, NEMF, NEMP1, NEMP2, NENF, NEO1, NEPRO, NES, NET1, NETO1, NEU1, NEU2, NEU3, NEU4, NEURL1, NEURL1B, NEURL2, NEURL3, NEURL4, NEUROD1, NEUROD2, NEUROD4, NEUROD6, NEUROG1, NEUROG2, NEUROG3
NEXMIF, NEXN, NF1, NF2, NFAM1, NFASC, NFAT5, NFATC1, NFATC2, NFATC2IP, NFATC3, NFATC4, NFE2, NFE2L1, NFE2L2, NFE2L3, NFE4, NFIA, NFIB, NFIC, NFIL3, NFILZ, NFIX, NFKB1, NFKB2, NFKBIA, NFKBIB, NFKBID, NFKBIE, NFKBIL1, NFKBIZ, NFRKB, NFS1, NFU1, NFX1, NFXL1, NFYA, NFYB, NFYC, NGB, NGDN, NGEF, NGF, NGFR, NGLY1, NGRN, NHEJ1, NHERF1, NHERF2, NHERF4
NHLH1, NHLH2, NHLRC1, NHLRC2, NHLRC3, NHP2, NHS, NIBAN1, NIBAN2, NICN1, NICOL1, NIF3L1, NIFK, NIM1K, NIN, NINL, NIP7, NIPA1, NIPA2, NIPAL1, NIPBL, NIPSNAP1, NIPSNAP2, NIPSNAP3A, NIPSNAP3B, NISCH, NIT1, NIT2, NKAP, NKAPL, NKD1, NKD2, NKG7, NKIRAS1, NKIRAS2, NKRF, NKTR, NKX1-1, NKX1-2, NKX2-1, NKX2-2, NKX2-3, NKX2-4, NKX2-5, NKX2-6, NKX2-8, NKX3-1, NKX3-2, NKX6-1, NKX6-2
NKX6-3, NLE1, NLGN1, NLGN3, NLK, NLN, NLRC3, NLRC4, NLRC5, NLRP1, NLRP10, NLRP11, NLRP12, NLRP13, NLRP14, NLRP2, NLRP2B, NLRP3, NLRP4, NLRP5, NLRP6, NLRP7, NLRP8, NLRP9, NLRX1, NMBR, NMD3, NME1, NME2, NME2P1, NME3, NME4, NME5, NME6, NME7, NME8, NME9, NMES1, NMI, NMNAT1, NMNAT2, NMNAT3, NMRAL1, NMRK1, NMRK2, NMT1, NMT2, NMUR1, NMUR2, NNAT
NNMT, NNT, NOA1, NOB1, NOBOX, NOC2L, NOC3L, NOC4L, NOCT, NOD1, NOD2, NODAL, NOG, NOL10, NOL11, NOL12, NOL3, NOL4, NOL4L, NOL6, NOL7, NOL8, NOL9, NOLC1, NOM1, NOMO1, NOMO2, NOMO3, NONO, NOP10, NOP14, NOP16, NOP2, NOP53, NOP56, NOP58, NOP9, NOPCHAP1, NOS1, NOS1AP, NOS2, NOS3, NOSIP, NOSTRIN, NOTCH1, NOTCH2, NOTCH2NLA, NOTCH3, NOTCH4, NOTO
NOTUM, NOVA1, NOVA2, NOX1, NOX3, NOX4, NOX5, NOXA1, NOXO1, NPAP1, NPAS1, NPAS2, NPAS3, NPAS4, NPAT, NPC1, NPC1L1, NPC2, NPEPL1, NPEPPS, NPFF, NPFFR2, NPHP1, NPHP3, NPHP4, NPHS1, NPHS2, NPIPA1, NPIPB2, NPIPB3, NPL, NPLOC4, NPM1, NPM2, NPM3, NPNT, NPPA, NPPB, NPPC, NPR1, NPR2, NPRL2, NPRL3, NPSR1, NPTX1, NPY, NPY2R, NPY5R, NQO1, NQO2
NR0B1, NR0B2, NR1D1, NR1D2, NR1H2, NR1H3, NR1H4, NR1I2, NR1I3, NR2C1, NR2C2, NR2C2AP, NR2E1, NR2E3, NR2F1, NR2F2, NR2F6, NR3C1, NR3C2, NR4A1, NR4A2, NR4A3, NR5A1, NR5A2, NR6A1, NRAP, NRAS, NRBF2, NRBP1, NRBP2, NRDC, NRDE2, NREP, NRF1, NRG1, NRG2, NRG3, NRGN, NRIP1, NRIP2, NRK, NRL, NRM, NRP1, NRROS, NRSN1, NRSN2, NRTN, NRXN1, NSA2
NSD1, NSD2, NSD3, NSDHL, NSF, NSFL1C, NSG1, NSG2, NSL1, NSMAF, NSMCE1, NSMCE2, NSMCE3, NSMCE4A, NSMF, NSRP1, NSUN2, NSUN3, NSUN4, NSUN5, NSUN6, NT5C, NT5C1A, NT5C1B, NT5C2, NT5C3A, NT5C3B, NT5DC2, NT5DC3, NT5E, NT5M, NTAN1, NTAQ1, NTF3, NTF4, NTHL1, NTMT1, NTMT2, NTN1, NTN3, NTPCR, NTRK1, NTRK2, NTRK3, NTS, NTSR1, NUAK1, NUAK2, NUB1, NUBP1
NUBP2, NUBPL, NUCB1, NUCB2, NUCKS1, NUDC, NUDCD1, NUDCD2, NUDCD3, NUDT1, NUDT10, NUDT11, NUDT12, NUDT13, NUDT14, NUDT15, NUDT16, NUDT16L1, NUDT17, NUDT18, NUDT19, NUDT2, NUDT21, NUDT22, NUDT3, NUDT4, NUDT4B, NUDT5, NUDT6, NUDT7, NUDT8, NUDT9, NUF2, NUFIP1, NUFIP2, NUGGC, NUMA1, NUMB, NUMBL, NUP107, NUP133, NUP153, NUP155, NUP160, NUP188, NUP205, NUP210, NUP210L, NUP214, NUP35
NUP37, NUP42, NUP43, NUP50, NUP54, NUP58, NUP62, NUP62CL, NUP85, NUP88, NUP93, NUP98, NUPR1, NUPR2, NUS1, NUSAP1, NUTF2, NUTM1, NVL, NWD1, NXF1, NXF2B, NXF3, NXF5, NXN, NXT1, NXT2, NYAP1, NYAP2, NYNRIN, OARD1, OAS1, OAS2, OAS3, OASL, OAT, OAZ1, OAZ2, OAZ3, OBI1, OBSCN, OBSL1, OCA2, OCEL1, OCIAD1, OCIAD2, OCLN, OCM, OCM2, OCRL
ODAD1, ODAD2, ODAD3, ODAD4, ODAM, ODC1, ODF1, ODF2, ODF2L, OFD1, OGA, OGDH, OGDHL, OGFOD1, OGFR, OGG1, OGN, OGT, OIP5, OIT3, OLA1, OLAH, OLFM1, OLFM2, OLFM3, OLFM4, OLIG1, OLIG2, OLIG3, OLR1, OMA1, OMD, OMP, ONECUT1, ONECUT2, ONECUT3, OOEP, OOSP2, OPA1, OPA3, OPALIN, OPHN1, OPLAH, OPN1SW, OPN3, OPN5, OPRD1, OPRK1, OPRL1, OPRM1
OPTN, OR13C2, OR13C3, OR13C4, OR13C5, OR13C7, OR13C8, OR13C9, OR13D1, OR2A4, OR2AT4, OR2C1, OR2S2, OR51E2, OR6B2, OR6B3, OR6C6, ORC1, ORC2, ORC3, ORC4, ORC5, ORC6, ORM1, ORM2, ORMDL1, ORMDL2, ORMDL3, OS9, OSBP, OSBP2, OSBPL10, OSBPL11, OSBPL1A, OSBPL2, OSBPL3, OSBPL5, OSBPL6, OSBPL7, OSBPL8, OSBPL9, OSCAR, OSCP1, OSER1, OSGEP, OSGEPL1, OSM, OSR1, OSR2, OST4
OSTC, OSTF1, OSTM1, OTC, OTOF, OTP, OTUB1, OTUB2, OTUD3, OTUD4, OTUD5, OTUD6B, OTUD7A, OTUD7B, OTULIN, OTULINL, OTX1, OTX2, OVCA2, OVGP1, OVOL1, OVOL2, OVOL3, OXA1L, OXCT1, OXCT2, OXLD1, OXNAD1, OXR1, OXSM, OXSR1, OXT, P2RX1, P2RX2, P2RX3, P2RX4, P2RX5, P2RX6, P2RX7, P2RY1, P2RY11, P2RY12, P2RY13, P2RY6, P2RY8, P3H1, P3H2, P3H3, P3H4, P4HA1
P4HA2, P4HA3, P4HB, P4HTM, PA2G4, PAAF1, PAAT, PABIR1, PABPC1, PABPC1L, PABPC1L2A, PABPC3, PABPC4, PABPC4L, PABPC5, PABPN1, PABPN1L, PACRG, PACS1, PACS2, PACSIN1, PACSIN2, PACSIN3, PADI1, PADI2, PADI3, PADI4, PADI6, PAF1, PAFAH1B1, PAFAH1B2, PAFAH1B3, PAFAH2, PAG1, PAGE4, PAGR1, PAH, PAICS, PAIP1, PAIP2, PAIP2B, PAK1, PAK1IP1, PAK2, PAK3, PAK4, PAK5, PAK6, PALB2, PALD1
PALLD, PALM, PALM3, PALMD, PALS1, PAM, PAM16, PAN2, PAN3, PANK1, PANK2, PANK3, PANK4, PANO1, PANX1, PANX2, PANX3, PAOX, PAPOLA, PAPOLB, PAPOLG, PAPPA-AS1, PAPSS1, PAPSS2, PAQR3, PAQR4, PAQR7, PAQR8, PARD3, PARD3B, PARD6A, PARD6B, PARD6G, PARG, PARK7, PARL, PARM1, PARN, PARP1, PARP10, PARP11, PARP12, PARP14, PARP15, PARP16, PARP2, PARP3, PARP4, PARP6, PARP8
PARP9, PARPBP, PARS2, PARVA, PARVB, PARVG, PASD1, PASK, PATE4, PATJ, PATL1, PATL2, PATZ1, PAWR, PAX1, PAX2, PAX3, PAX4, PAX5, PAX6, PAX7, PAX8, PAX9, PAXBP1, PAXIP1, PAXX, PBK, PBLD, PBOV1, PBRM1, PBX1, PBX2, PBX3, PBX4, PBXIP1, PC, PCBD1, PCBD2, PCBP1, PCBP2, PCBP3, PCBP4, PCCA, PCCB, PCDH1, PCDH7, PCDHA1, PCDHA2, PCDHGA3, PCF11
PCGF1, PCGF2, PCGF3, PCGF5, PCGF6, PCID2, PCIF1, PCK1, PCK2, PCLAF, PCLO, PCM1, PCMT1, PCMTD1, PCMTD2, PCNA, PCNP, PCNT, PCOTH, PCP4, PCSK1, PCSK1N, PCSK2, PCSK4, PCSK5, PCSK6, PCSK7, PCSK9, PCTP, PCYOX1, PCYOX1L, PCYT1A, PCYT1B, PCYT2, PDAP1, PDC, PDCD10, PDCD11, PDCD2, PDCD2L, PDCD4, PDCD5, PDCD6, PDCD6IP, PDCD7, PDCL, PDCL2, PDCL3, PDE10A, PDE11A
PDE12, PDE1A, PDE1B, PDE1C, PDE2A, PDE3A, PDE3B, PDE4A, PDE4B, PDE4C, PDE4D, PDE4DIP, PDE5A, PDE6A, PDE6B, PDE6C, PDE6D, PDE6G, PDE6H, PDE7A, PDE7B, PDE8A, PDE8B, PDE9A, PDF, PDGFA, PDGFB, PDGFC, PDGFD, PDGFRA, PDGFRB, PDHA1, PDHA2, PDHB, PDHX, PDIA2, PDIA3, PDIA4, PDIA5, PDIA6, PDIK1L, PDILT, PDK1, PDK2, PDK3, PDK4, PDLIM1, PDLIM2, PDLIM3, PDLIM4
PDLIM5, PDLIM7, PDP1, PDP2, PDPK1, PDPK2P, PDPN, PDPR, PDRG1, PDS5A, PDS5B, PDSS1, PDSS2, PDX1, PDXDC1, PDXK, PDXP, PDYN, PDZD11, PDZD2, PDZD4, PDZD7, PDZD8, PDZRN3, PEA15, PEAK1, PEAK3, PEAR1, PEBP1, PECAM1, PECR, PEDS1, PEF1, PEG10, PEG3, PELI1, PELI2, PELI3, PELO, PELP1, PEMT, PENK, PEPD, PER1, PER2, PER3, PERM1, PERP, PES1, PET100
PET117, PEX1, PEX10, PEX11A, PEX11B, PEX11G, PEX12, PEX13, PEX14, PEX16, PEX19, PEX2, PEX26, PEX3, PEX39, PEX5, PEX5L, PEX6, PEX7, PF4, PFAS, PFDN1, PFDN2, PFDN4, PFDN5, PFDN6, PFKFB1, PFKFB2, PFKFB3, PFKFB4, PFKL, PFKM, PFKP, PFN1, PFN2, PFN3, PFN4, PGA3, PGA4, PGA5, PGAM1, PGAM2, PGAM5, PGAP1, PGAP2, PGAP3, PGAP4, PGAP6, PGBD3, PGBD5
PGD, PGGHG, PGK1, PGK2, PGLS, PGLYRP1, PGM1, PGM2, PGM2L1, PGM3, PGM5, PGP, PGPEP1, PGR, PGRMC1, PGRMC2, PGS1, PHACTR1, PHACTR2, PHACTR3, PHACTR4, PHAF1, PHAX, PHB1, PHB2, PHC1, PHC2, PHC3, PHETA1, PHETA2, PHEX, PHF1, PHF10, PHF11, PHF12, PHF13, PHF14, PHF19, PHF2, PHF20, PHF20L1, PHF21A, PHF23, PHF24, PHF3, PHF5A, PHF6, PHF7, PHF8, PHGDH
PHIP, PHKA1, PHKA2, PHKB, PHKG1, PHKG2, PHLDA1, PHLDA2, PHLDA3, PHLDB1, PHLDB2, PHLPP1, PHLPP2, PHOSPHO1, PHOX2A, PHOX2B, PHPT1, PHTF1, PHTF2, PHYH, PHYHIP, PHYHIPL, PHYKPL, PI3, PI4K2A, PI4K2B, PI4KA, PI4KB, PIAS1, PIAS2, PIAS3, PIAS4, PIBF1, PICALM, PICK1, PID1, PIDD1, PIERCE1, PIERCE2, PIEZO1, PIEZO2, PIF1, PIGA, PIGB, PIGBOS1, PIGC, PIGF, PIGG, PIGH, PIGK

Category: intracellular (part 3 of 5)